GlmR regulon
Shewanella sp MR-7, RegPrecise 3

Biological process: Lipopolysaccharide biosynthesis
Effector: Glucosamine-6-phosphate
Regulator family: DeoR
Regulator locus tag: Shewmr7_4013
Regulog: GlmR - Shewanellaceae
Regulator type: Transcription factor
Regulation mode: repressor
Size: 2 genes in 1 operons
Method: comparative genomics reconstruction; positions are relative to the first gene's start codon

Regulated operons:
- glmR-glmS. Site: AACTTTCGAATCGAAAGTT at -33 (score 6.9). Genes: glmR (Shewmr7_4013): Transcriptional regulator of glmS gene, DeoR family; glmS (Shewmr7_4012): Glucosamine--fructose-6-phosphate aminotransferase [isomerizing] (EC 2.6.1.16).
